LPS lipid A biosynthesis in Mycolicibacterium vanbaalenii (strain DSM 7251 / JCM 13017 / BCRC 16820 / KCTC 9966 / NRRL B-24157 / PYR-1) (Mycobacterium vanbaalenii)

Class: Bacterial outer membrane biogenesis

Member: Bifunctional protein GlmU, gene glmU (Mvan_4782), UniProt A1TEF5, EC 2.7.7.23, 2.3.1.157
  alpha-D-glucosamine 1-phosphate + acetyl-CoA = N-acetyl-alpha-D-glucosamine 1-phosphate + CoA + H(+) [RHEA:13725]
  N-acetyl-alpha-D-glucosamine 1-phosphate + UTP + H(+) = UDP-N-acetyl-alpha-D-glucosamine + diphosphate [RHEA:13509]
  Cofactors: Mg(2+)
  Location: Cytoplasm
  Function: Catalyzes the last two sequential reactions in the de novo biosynthetic pathway for UDP-N-acetylglucosamine (UDP-GlcNAc). The C-terminal domain catalyzes the transfer of acetyl group from acetyl coenzyme A to glucosamine-1-phosphate (GlcN-1-P) to produce N-acetylglucosamine-1-phosphate (GlcNAc-1-P), which is converted into UDP-GlcNAc by the transfer of uridine 5-monophosphate (from uridine 5-triphosphate), a reaction catalyzed by the N-terminal domain.
  Evidence for the pathway: by sequence model
